Riluzole
organism not stated, Comparative Toxicogenomics Database, MeSH D019782

Riluzole results in decreased activity of protein:
- HSD17B10 (PMID 33359020)
